cesium chloride
Oryctolagus cuniculus, Comparative Toxicogenomics Database, MeSH C028019

Effects on cell and tissue processes:
- cesium chloride results in increased manganese ion transmembrane transport, in Reticulocytes, Cells, Cultured (PMID 8735697)
- cesium chloride results in increased manganese ion transmembrane transport, in Erythrocytes, Cells, Cultured (PMID 8735697)
- cesium chloride results in increased regulation of blood pressure, in Blood Vessels (PMID 1698129)
